tabun
Tetronarce californica, Comparative Toxicogenomics Database, MeSH C009374

Interactions in context:
- tabun binds to and results in increased phosphorylation of ACHE protein (PMID 11453739)
